Chtf18 (MGI:MGI:2384887)
GO-CAM causal activity model. Organism: Mus musculus.

Annotated activities:
- Chtf18 acts causally upstream of or within cell development (results in development of spermatogonium) [PMID 23133398]
- Chtf18 acts causally upstream of or within male meiotic nuclear division [PMID 23133398]
- Chtf18 acts causally upstream of or within negative regulation of chromosome segregation (happens during diplotene) [PMID 23133398]
- Chtf18 acts causally upstream of or within reciprocal meiotic recombination (occurs in spermatocyte) [PMID 23133398]
Other statements:
- Chtf18 (located in cytoplasm (part of oocyte)) [PMID 18250106]
- Chtf18 (located in cytoplasm (part of spermatogonium)) [PMID 18250106]
- Chtf18 (located in nucleus (part of genital tubercle of female)) [PMID 18250106]
- Chtf18 (located in nucleus (part of germ cell of ovary)) [PMID 18250106]
- Chtf18 (located in nucleus (part of germ cell of testis)) [PMID 18250106]
- Chtf18 (located in nucleus (part of spermatocyte)) [PMID 18250106]